Operon: yfhL
Species: Escherichia coli K-12 MG1655
Database: RegulonDB 14.5
Location: 2699663-2699923, forward strand
Promoter sequences: the transcription start is the capital letter

Genes in order:
1. yfhL (b2562): putative 4Fe-4S cluster-containing protein YfhL

Transcription units:
- yfhL, from promoter yfhLp. Weak evidence, PMID 16862137.
